1,3-butylene glycol
Rattus norvegicus, Comparative Toxicogenomics Database, MeSH C028491

1,3-butylene glycol results in increased activity of protein:
- Cyp2e1 (PMID 2919394)

1,3-butylene glycol results in increased expression of protein:
- Cyp2e1 (PMID 2919394)
